Organism: Homo sapiens
Source: CORUM
Cell line: HUVEC cells
Purification: coimmunoprecipitation; fluorescence microscopy; confocal microscopy
Reference: PMID 24994937

Subunits (3):
- NME1 (NME/NM23 nucleoside diphosphate kinase 1): Nucleoside diphosphate kinase A
- BSG (basigin (Ok blood group)): Basigin
- JUP (junction plakoglobin): Junction plakoglobin

Complex: BSG-JUP-NME1 complex
The BSG-JUP-NME1 complex regulates actomyosin contractility at endothelial cell junctions through local ATP production
Synonyms: EMMPRIN-gamma-catenin-Nm23 complex
Functions: cell-cell junction; regulation of actomyosin contractile ring contraction
